Pathway: dimethylallyl diphosphate biosynthesis
Organism: Chlorobium chlorochromatii (strain CaD3)

Class: Isoprenoid biosynthesis

Sub-pathway: dimethylallyl diphosphate from (2E)-4-hydroxy-3-methylbutenyl diphosphate
Step 1 of 1: 4-hydroxy-3-methylbut-2-enyl diphosphate reductase, gene ispH (Cag_0579), UniProt Q3AT23, EC 1.17.7.4
  isopentenyl diphosphate + 2 oxidized [2Fe-2S]-[ferredoxin] + H2O = (2E)-4-hydroxy-3-methylbut-2-enyl diphosphate + 2 reduced [2Fe-2S]-[ferredoxin] + 2 H(+) [RHEA:24488]
  dimethylallyl diphosphate + 2 oxidized [2Fe-2S]-[ferredoxin] + H2O = (2E)-4-hydroxy-3-methylbut-2-enyl diphosphate + 2 reduced [2Fe-2S]-[ferredoxin] + 2 H(+) [RHEA:24825]
  Cofactors: [4Fe-4S] cluster
  Function: Catalyzes the conversion of 1-hydroxy-2-methyl-2-(E)-butenyl 4-diphosphate (HMBPP) into a mixture of isopentenyl diphosphate (IPP) and dimethylallyl diphosphate (DMAPP). Acts in the terminal step of the DOXP/MEP pathway for isoprenoid precursor biosynthesis.
  Evidence for the pathway: by sequence model
